Serum starvation induces changes to cellular metabolism and chromatin remodeling proteins
Proteomic analysis of the response to cell cycle arrests in human myeloid leukemia cells. Tony Ly, et al. eLife. 2015;4:e04534. PMC4383314, Figure 3

(A) Proteins involved in generating precursor or secondary metabolites are shown grouped by metabolic pathway. Fold changes are shown in red in parentheses. (B) The cholesterol biosynthesis pathway is shown schematically () with enzymes shown as circles and arrows indicating progressive steps in the pathway from acetyl-CoA to cholesterol. Fold changes are indicated by shading and are explicitly provided when greater than twofold. (C) Network analysis of chromatin-associated proteins that change in abundance in response to serum starvation. The colour indicates the direction of the change (red: up, blue: down), and the shading indicates the magnitude.DOI: http://dx.doi.org/10.7554/eLife.04534.004

Automatic matches of the figure's words to Homo sapiens gene names (unchecked): HMGCS1, MVD, FDPS, NDUFAB1, ACOX1, FADS2, ALDOC, FAHD2A, GCDH, BCKDHB, SLC25A3, UQCRH, HSD17B12, ACO1, DHCR7, HMGA1, HMGB2, NPM1, CHAF1B, CHD1, ASF1B, CTCF, CENPF, CBX8, KDM5C, CHD8, CBX1, RNF2, KDM4A, MEN1, EHMT2, RBBP5, HDAC3, KAT8, MTA2, NASP
